Trinitrotoluene + 2 NADH + 2 H+ <=> 4-Hydroxylamino-2,6-dinitrotoluene + 2 NAD+ + H2O
KEGG reaction R08017

[Equation]
Trinitrotoluene + 2 NADH + 2 H+ <=> 4-Hydroxylamino-2,6-dinitrotoluene + 2 NAD+ + H2O

[Compounds]
- H2O (C00001, H2O)
- NAD+ (C00003, C21H28N7O14P2)
- NADH (C00004, C21H29N7O14P2)
- H+ (C00080, H)
- Trinitrotoluene (C16391, C7H5N3O6)
- 4-Hydroxylamino-2,6-dinitrotoluene (C16392, C7H7N3O5)

[Substrate-product pairs]
- NAD+ / NADH (RC00001)
- Trinitrotoluene / 4-Hydroxylamino-2,6-dinitrotoluene (RC00250)

[Pathways]
- Nitrotoluene degradation (map00633)
- Microbial metabolism in diverse environments (map01120)

[Enzymes]
- (EC 1.-.-.-)

[Orthologs]
- nitroreductase (nfsA, K10678): E. coli nfsA
- nitroreductase / dihydropteridine reductase (nfnB, nfsB, K10679): E. coli nfsB
- N-ethylmaleimide reductase (nemA, K10680): E. coli nemA

[Comment]
- nitroreductase
